Source: MetaCyc pathway diagram

Processes:
1. lys => (3R)-3-methyl-D-ornithine
   catalysed by: PylB
2. ATP + lys + (3R)-3-methyl-D-ornithine => (2R,3R)-3-methylornithinyl-N6-lysine + H+ + phosphate + ADP
   catalysed by: PylC
3. (2R,3R)-3-methylornithinyl-N6-lysine + NAD+ => L-pyrrolysine + ammonium + NADH + 2 H+
   catalysed by: PylD

The pathway described above is: L-pyrrolysine biosynthesis

Identifier: PWY-6994
